Chlordan
Rodentia, Comparative Toxicogenomics Database, MeSH D002706

Interactions in context:
- Chlordan binds to and results in increased activity of NR1I2 protein (PMID 16054614)

Effects on cell and tissue processes:
- Calcium affects the reaction [Chlordan results in increased protein kinase C activity], in Epidermis (PMID 2706741)
- [Calcium co-treated with Chlordan] results in increased protein kinase C activity, in Liver (PMID 2706741)
- Calcium promotes the reaction [Chlordan results in increased protein kinase C activity], in Brain (PMID 2706741)
- [Chlordan co-treated with Tetradecanoylphorbol Acetate] results in increased protein kinase C activity, in Brain (PMID 2706741)
- Chlordan results in increased protein kinase C activity, in Brain (PMID 2706741)
- Chlordan results in increased protein kinase C activity, in Epidermis (PMID 2706741)
- Phosphatidylserines affects the reaction [Calcium promotes the reaction [Chlordan results in increased protein kinase C activity]], in Brain (PMID 2706741)
- Quercetin inhibits the reaction [Chlordan results in increased protein kinase C activity], in Brain (PMID 2706741)
